MNXR122617: reaction in the MetaNetX namespace

Reaction: 5'-hydroxy-rot-2'-enonate (MNXM10272) + Acceptor (MNXM8975) = a reduced two electron carrier (MNXM36) + Amorphigenin (MNXM740683)
Not balanced or not checked.

The same reaction in each source database:
- MetaCyc RXN-9064: 5'-hydroxy-rot-2'-enonate + an oxidized electron carrier + H+ => amorphigenin + a reduced two electron carrier
- ModelSEED rxn41601: H+ + Acceptor + 5'-hydroxy-rot-2'-enonate = 3'-hydroxyrotenone + Donor-H2
